MNXR156656: R 3 Hydroxy 8 phenyloctanoic acid exchange

Reaction: 3 Hydroxy 8 phenyloctanoic acid (MNXM1092461) [side 1] = 3 Hydroxy 8 phenyloctanoic acid (MNXM1092461) [side 2]
Mass and charge balanced. Transport between compartments.
Compounds:
- 3 Hydroxy 8 phenyloctanoic acid (MNXM1092461; biggM:R_3hpocta)

The same reaction in each source database:
- BiGG EX_R_3hpocta_e (R 3 Hydroxy 8 phenyloctanoic acid exchange): 3 Hydroxy 8 phenyloctanoic acid [model boundary] = 3 Hydroxy 8 phenyloctanoic acid [extracellular]
- BiGG RHAP80tex (R 3 Hydroxyphenyl acid transport diffusion C80 extracellularperiplasm): 3 Hydroxy 8 phenyloctanoic acid [extracellular] = 3 Hydroxy 8 phenyloctanoic acid [periplasm]
- BiGG RHAP80tpp (R 3 Hydroxyphenyl acid transport diffusion C80 periplasm): 3 Hydroxy 8 phenyloctanoic acid [cytosol] = 3 Hydroxy 8 phenyloctanoic acid [periplasm]
